PPARGC1B: pathway-derived functional interactions
Reactome functional interaction network. Organism: Homo sapiens.

PPARGC1B inhibits (-) and is acted on by [activation, inhibition] CBFB, ESR1, PPARGC1A, RUNX2, TWIST1.
PPARGC1B is acted on by [activation, same complex, same reaction] ESRRA.
PPARGC1B is acted on by [activation] AJUBA.
PPARGC1B is acted on by [expression control] ZNF263.
PPARGC1B is functionally linked, without direction, to [same complex, same reaction, shared input] CREBBP, MED1, NCOA1, NCOA2, NCOA6, RXRA.
PPARGC1B is functionally linked, without direction, to [same complex, shared input] ASH2L, CCNC, CDK8, DPY30, EP300, H3-3A, H3C1, H3C15, H4C1, KDM6A, KMT2D, MED10, MED12, MED13, MED14, MED16, MED17, MED20, MED23, MED24, MED27, MED30, MED31, MED4, MED6, MED7, NCOA3, NCOA4, NRF1, PAGR1, PAXIP1, PPARG, RBBP5, WDR5.
PPARGC1B is functionally linked, without direction, to [same reaction] CARM1, CHD9, HELZ2, NR3C1, PPARA, SMARCD3, TBL1X, TBL1XR1, TGS1.
PPARGC1B is inhibited by (-) [inhibition] CDK5.